Organism: Homo sapiens
Modification: cleavage

Substrates and sites (the sources may list a subunit or partner of the modifying enzyme):
- KLKB1: Arg390 [SIGNOR; PMID 28966616]

Enzyme: F12
Protein name: Coagulation factor XII